An enzyme

## Reaction
* 5,10-methylenetetrahydrofolate + uracil54 in tRNA + NAD(P)H + H+ = tetrahydrofolate + 5-methyluracil54 in tRNA + NAD(P)+

## Reactions in KEGG
* 5,10-Methylenetetrahydrofolate + tRNA containing uridine at position 54 + FADH2 <=> Tetrahydrofolate + tRNA containing ribothymidine at position 54 + FAD (R03704)
* 5,10-Methylenetetrahydrofolate + tRNA containing uridine at position 54 + NADH + H+ <=> Tetrahydrofolate + tRNA containing ribothymidine at position 54 + NAD+ (R12548)

## Substrates
* 5,10-methylenetetrahydrofolate; uracil54 in tRNA; NADH; NADPH; H+

## Products
* tetrahydrofolate; 5-methyluracil54 in tRNA; NAD+; NADP+

Name of this enzyme: methylenetetrahydrofolate---tRNA-(uracil54-C5)-methyltransferase [NAD(P)H-oxidizing]
EC 2.1.1.74
Class: Transferases > Transferring one-carbon groups > Methyltransferases
Systematic name: 5,10-methylenetetrahydrofolate:tRNA (uracil54-C5)-methyltransferase
Also called: folate-dependent ribothymidyl synthase; methylenetetrahydrofolate-transfer ribonucleate uracil 5-methyltransferase; 5,10-methylenetetrahydrofolate:tRNA-UPsiC (uracil-5-)-methyl-transferase; 5,10-methylenetetrahydrofolate:tRNA (uracil-5-)-methyl-transferase; TrmFO; folate/FAD-dependent tRNA T54 methyltransferase; methylenetetrahydrofolate---tRNA-(uracil54-C5)-methyltransferase (FADH2-oxidizing)

## Comment
* A flavoprotein (FAD). Up to 25% of the bases in mature tRNA are post-translationally modified or hypermodified. One almost universal post-translational modification is the conversion of U54 into ribothymidine in the TPsiC loop, and this modification is found in most species studied to date [2]. Unlike this enzyme, which uses 5,10-methylenetetrahydrofolate and NAD(P)H to supply the atoms for methylation of U54, EC 2.1.1.35, tRNA (uracil54-C5)-methyltransferase, uses S-adenosyl-L-methionine.

## Orthologs
* methylenetetrahydrofolate--tRNA-(uracil-5-)-methyltransferase (trmFO, gid, K04094)

## History
* EC 2.1.1.74 created 1983 as EC 2.1.2.12, transferred 1984 to EC 2.1.1.74, modified 2011, modified 2019

## References
* Delk AS et al. Methylenetetrahydrofolate-dependent biosynthesis of ribothymidine in transfer RNA of Streptococcus faecalis. Evidence for reduction of the 1-carbon unit by FADH2. J Biol Chem 255:4387-90 (1980) PMID:6768721
* Becker HF et al. Major identity determinants for enzymatic formation of ribothymidine and pseudouridine in the T psi-loop of yeast tRNAs. J Mol Biol 274:505-18 (1997) PMID:9417931
* Nishimasu H et al. Atomic structure of a folate/FAD-dependent tRNA T54 methyltransferase. Proc Natl Acad Sci U S A 106:8180-5 (2009) PMID:19416846
* Yamagami R et al. The tRNA recognition mechanism of folate/FAD-dependent tRNA methyltransferase (TrmFO). J Biol Chem 287:42480-94 (2012) PMID:23095745
